MNXR171767: reaction in the MetaNetX namespace

Reaction: dTDP + dGDP = dTMP + dGTP
Mass and charge balanced.

The same reaction in each source database:
- Rhea 62148: dTMP + dGTP = dGDP + dTDP
